MNXR104075: Ribonucleoside-triphosphate reductase (GTP) (flavodoxin)

Reaction: GTP + 2 Flavodoxin reduced = 2 Flavodoxin semi oxidized + dGTP + H2O
Not balanced or not checked.
Compounds:
- GTP (MNXM1103553; chebi:37565), C10H12N5O14P3, charge -4, SMILES NC1=NC2=C(N=CN2[C@@H]2O[C@H](COP(=O)([O-])OP(=O)([O-])OP(=O)([O-])[O-])[C@@H](O)[C@H]2O)C(=O)N1
- Flavodoxin reduced (MNXM6271; biggM:flxr)
- Flavodoxin semi oxidized (MNXM145809; biggM:flxso)
- dGTP (MNXM344; chebi:61429), C10H12N5O13P3, charge -4, SMILES NC1=NC2=C(N=CN2[C@H]2C[C@H](O)[C@@H](COP(=O)([O-])OP(=O)([O-])OP(=O)([O-])[O-])O2)C(=O)N1
- H2O (WATER; mnx:WATER), H2O, charge 0, SMILES [H]O[H]

The same reaction in each source database:
- BiGG RNTR2c2 (Ribonucleoside-triphosphate reductase (GTP) (flavodoxin)): DGTP C10H12N5O13P3 + 2 Flavodoxin semi oxidized + H2O H2O = 2 Flavodoxin reduced + GTP C10H12N5O14P3 + 2 H+
